MTRES1 (Homo sapiens): relations recorded in Comparative Toxicogenomics Database
This database curates links between chemicals and genes. Its gene-to-gene pairs are inferred by rule, often only because both genes are linked to the same chemical, so the cited papers may not show a direct effect.

MTRES1 has its expression controlled by NOG [PMID 27188386].
MTRES1 is affected by (-)-epigallocatechin 3-gallate [PMID 22079256]; (R)-pantothenic acid [PMID 19397697]; Lactic Acid [PMID 30851411]; N(alpha)-methyl-L-tryptophan [PMID 31054353]; aflatoxin B1 [PMID 27153756]; aflatoxin M1 [PMID 30928695]; aristolochic acid A [PMID 33212167]; cisplatin [PMID 27392435]; copper(II) sulfate [PMID 19549813]; cyclosporin A [PMID 20106945]; dorsomorphin [PMID 27188386]; doxorubicin [PMID 29803840]; iron dichloride [PMID 35984750]; methylmercury chloride [PMID 28001369]; potassium chromate [PMID 22079256]; sunitinib [PMID 31533062]; trichostatin A [PMID 24935251, 28542535]; valproic acid [PMID 23179753, 24935251, 25979313, 26272509, 27188386, 28001369 and 1 more].